Biotransformation rule bt0212: 5-unsubstituted 2-Aminobenzoyl-CoA derivative -> 2-Amino-5-oxo-cyclohex-1-enecarboxy-CoA derivative (EAWAG-BBD)

Aerobic Likelihood: Unlikely
EAWAG-BBD Reaction(s):
- 2-Aminobenzoyl-CoA (CC(C)(COP(O)(=O)OP(O)(=O)OC[C@H]1O[C@H]([C@H](O)[C@@H]1OP(O)(O)=O)n1cnc2c(N)ncnc12)[C@@H](O)C(=O)NCCC(=O)NCCSC(=O)c1ccccc1N) + 2NAD(P)H + 2H+ + O2 => 2-Amino-5-oxocyclohex-1-enecarboxyl-CoA (CC(C)(COP(O)(=O)OP(O)(=O)OCC1OC(C(O)C1OP(O)(O)=O)n1cnc2c(N)ncnc12)C(O)C(=O)NCCC(=O)NCCSC(=O)C1=C(N)CCC(=O)C1) + 2NAD(P)+ + H2O; catalysed by anthraniloyl-CoA monooxygenase (EC 1.14.13.40); reference: Altenschmidt U, Fuchs G. Eur J Biochem (1992) 205(2): 721-7.
Comments:
CoA ligation to the carboxyl group occurs prior to the simultaneous hydroxylation and reduction of the aromatic ring but is bypassed in this rule for simplification.
Enzymes whose known reactions match this rule in silico (enviLink): anthraniloyl-CoA monooxygenase (EC 1.14.13.40).